Organism: Homo sapiens
Source: HumanCellMap, localization

Members (311):
1. AFTPH, AKAP10, ANKH, ANKRD27, ANKS6, AP1AR, AP1B1, AP1G1, AP1M1, AP2B1, AP2M1, AP3B1, AP3D1, AP3S1, AP3S2, AP4E1, APBB1, APBB2, APPL1, APPL2, ARFGEF1, ARFGEF2, ARFGEF3, ARFIP1, ARHGEF10, ARL13B, ARL3, ATG2A, ATG4C, ATP11C, ATP13A2, ATP13A3, ATP6V1B2, ATP6V1H, ATP7B, ATP8A1, ATP9A, AVL9, BLOC1S6, BLTP3A, BLTP3B, BNIP2, BORCS5, BORCS6, C9orf72, CLCN7, CLEC16A, CLINT1, COLEC12, CPD
2. CRACR2A, DAPK1, DCTN6, DENND4C, DENND5B, DENND6A, DIAPH2, DMXL1, DMXL2, DNAJC13, DTNBP1, ECE1, EEA1, EHD4, ELAPOR2, EPN2, EVI5, EVI5L, EXOC1, EXOC2, EXOC3, EXOC5, EXOC6, EXOC6B, EXOC7, FAM135A, FAM219B, FAM234B, FAM91A1, FCGRT, FHIP1A, FHIP1B, FYCO1, GDI1, GPR155, GPRC5A, GPRC5C, GRINA, GRIPAP1, HACE1, HEATR5A, HEATR5B, HEG1, HPS3, HTT, IGF2R, IKBKB, INPP5F, KIAA0319L, KIAA1549
3. KIF16B, KIF1A, KXD1, LAMTOR1, LAMTOR2, LMBRD2, LMTK2, LNPEP, LRBA, LRP2, LRP4, LRP8, MFSD12, MFSD8, MICALL1, MIOS, MRC2, MTMR6, MYO5A, MYO5B, NBEA, NBEAL1, NBEAL2, NCOA7, NDE1, NHERF1, NIPAL3, NISCH, NPC1, NR3C1, OCRL, OSBPL10, OSBPL11, OSBPL9, OSTM1, OXR1, PALD1, PI4K2A, PI4KB, PICALM, PIK3C2B, PIK3C3, PIK3R4, PIKFYVE, PIP4P1, PLD1, PLEKHA8, PLEKHM1, PLEKHM2, PLEKHM3
4. PODXL2, PPP1R21, PPP1R37, PRKAA1, PRKAA2, PRKAB1, PRKAG1, PRKD3, PTCH1, PTPN9, PTPRJ, RAB11FIP1, RAB11FIP2, RAB11FIP3, RAB11FIP5, RAB13, RAB3IL1, RAB3IP, RAB4B, RAB5C, RAB9A, RABEP1, RABGAP1, RABGAP1L, RABGEF1, RABL6, RALGAPA2, RALGAPB, RAP2A, RBSN, RILPL1, RMND5A, RNFT1, RPS6KC1, RPTOR, RRAGA, RRAGB, RRAGC, RRAGD, RUBCN, RUFY1, RUFY2, RUFY3, SCAMP1, SCAMP2, SCAMP3, SCARA3, SCHIP1, SCYL2, SEMA4C
5. SFT2D2, SH3BP5, SH3GL3, SH3GLB1, SLC11A2, SLC12A4, SLC12A6, SLC1A1, SLC20A2, SLC26A11, SLC2A13, SLC30A3, SLC30A4, SLC35F2, SLC38A9, SLC9A7, SMAP2, SMO, SNAPIN, SNX1, SNX12, SNX13, SNX14, SNX17, SNX2, SNX27, SNX29, SNX3, SNX30, SNX5, SNX6, SNX7, SPAG9, SPG11, SPG21, SPIRE2, SPNS1, SPRY1, SPRY4, STARD3, STK11IP, STX10, STX12, STX3, STX6, STX7, STX8, SV2A, SZT2, TBC1D1
6. TBC1D12, TBC1D22B, TBC1D23, TBC1D5, TBC1D9, TBC1D9B, TECPR2, TFRC, TJAP1, TM7SF3, TMEM102, TMEM106B, TMEM184B, TMEM184C, TMEM192, TPD52, TPD52L1, TPD52L2, TPRA1, TRAPPC10, TRAPPC8, TRAPPC9, TSC1, TSC2, TSPAN10, USP32, VAC14, VAMP4, VAMP7, VAMP8, VAT1, VIPAS39, VPS11, VPS13C, VPS16, VPS18, VPS33A, VPS33B, VPS45, VPS50, VPS51, VPS53, VPS8, VTI1A, VTI1B, WASHC2C, WASHC4, WDFY3, WDR11, WDR24
7. WDR44, WDR59, WDR7, WDR81, WDR91, YKT6, ZDHHC2, ZDHHC20, ZFYVE16, ZFYVE26, ZFYVE9

Category: endosome